Reaction catalysed:
- a di-trans,poly-cis-dolichyl D-xylosyl phosphate + L-seryl-[protein] = 3-O-(beta-D-xylosyl)-L-seryl-[protein] + a di-trans,poly-cis-dolichyl phosphate + H(+)
Rhea reactions: a di-trans,poly-cis-dolichyl D-xylosyl phosphate + L-seryl-[protein] = 3-O-(beta-D-xylosyl)-L-seryl-[protein] + a di-trans,poly-cis-dolichyl phosphate + H(+) (RHEA:18361)

This is EC 2.4.2.33, dolichyl-xylosyl-phosphate--protein xylosyltransferase.
Class: Transferases (EC 2.-.-.-) > Glycosyltransferases (EC 2.4.-.-) > Pentosyltransferases (EC 2.4.2.-)
